MNXR174198: protein-histidine pros-kinase

Reaction: H(+) (MNXM1) + ADP (MNXM40333) + Protein-3-phospho-L-histidines (MNXM680840) = ATP (MNXM3) + Protein-Histidines (MNXM680853)
Mass and charge balanced.
EC numbers: 2.7.13.1 (protein-histidine pros-kinase)

The same reaction in each source database:
- ModelSEED rxn17697 (protein-histidine pros-kinase; 2.7.13.1-RXN.c; ATP:protein-L-histidine N-pros-phosphotransferase; ATP:protein-L-histidine Npi-phosphotransferase; HK2; histidine kinase (ambiguous); histidine protein kinase (ambiguous); protein histidine kinase (ambiguous); protein kinase (histidine) (ambiguous)): ATP + Protein-Histidines = ADP + H+ + Protein-3-phospho-L-histidines
